Two-component response regulator, RocA2 (rocA2, PA3045)

Organism: Pseudomonas aeruginosa PAO1
Location: Cytoplasmic
General function: phosphorelay signal transduction system, negative regulation of transport, regulation of transcription, DNA-templated
Specific function: phosphorelay response regulator activity, sequence-specific DNA binding transcription factor activity

Gene Ontology:
Function: phosphorelay response regulator activity; sequence-specific DNA binding transcription factor activity
Process: phosphorelay signal transduction system; negative regulation of transport; regulation of transcription, DNA-templated